Relations of Homo sapiens FGF11 in Comparative Toxicogenomics Database, through Pathway Commons
This database curates links between chemicals and genes. Its gene-to-gene pairs are inferred by rule, often only because both genes are linked to the same chemical, so the cited papers may not show a direct effect.

FGF11 has its expression controlled by NOG [PMID 27188386].
FGF11 is affected by 17beta-estradiol [PMID 33047385]; Arsenic [PMID 24675094, 33047385]; CGP 52608 [PMID 28238834]; Copper [PMID 30911355]; N(alpha)-methyl-L-tryptophan [PMID 31054353]; N-methyl-4-phenylpyridinium [PMID 24810058]; Resveratrol [PMID 23557933]; benzo[a]pyrene [PMID 27901495]; chelator [PMID 30911355]; cisplatin [PMID 27392435]; dioxygen [PMID 20042640, 24236059, 26516004]; dorsomorphin [PMID 27188386]; entinostat [PMID 26272509, 27188386]; folic acid [PMID 21867686]; nickel dichloride [PMID 21455298]; paracetamol [PMID 22230336]; sunitinib [PMID 31533062]; thimerosal [PMID 27188386]; urethane [PMID 28818685]; vorinostat [PMID 27188386].
FGF11 is in a complex with RORA.